Caption: Lipophagy promotes spermatogenesis in Sertoli cells and regulates the synthesis of testosterone in Leydig cells. (A) During spermatogenesis, apoptotic germ cells (AGCs) and residual bodies (RBs) are phagocytosed by Sertoli cells by the SR-BI/PS (Class B scavenger receptor type I / Phosphatide) system or TAM/Gas 6 (Translocation and assembly module/Growth arrest-specific 6) system. The lipid droplets can release from the breakdown of engulfed AGCs and RBs. In this condition, most LDs fused with the lysosome to form phagolysosome to generate energy for Sertoli cells, which further supports germ cell and spermatogenesis. While, minor LDs can have an LC3 accumulation signal and then fuse with the lysosome to produce ATP for energy support. PS, a type of phospholipid. LD, lipid droplet. Bigger arrow, a major pathway to degrade LDs in Sertoli cells. Smaller arrow, a minor pathway to degrade LDs in Sertoli cells. (B) LDs are composed of cholesteryl ester and triglycerides, which are localized in the Leydig cells. In normal conditions, lipophagy can degrade cholesterol esters into free cholesterol, an essential substrate for testosterone synthesis. When autophagy deficient, the substrate of testosterone will decrease due to the failure of lipophagy.
Paper: Role of Selective Autophagy in Spermatogenesis and Male Fertility. Chunyu Lv, et al. Cells. 2020 Nov;9(11):2523. PMC7700316, F3
Pathway figure: Lipophagy promotes spermatogenesis in Sertoli cells and regulates the synthesis of testosterone in Leydig cells
